alpha-D-ribose-1-[N-(phosphonomethyl)glycine] 5-triphosphate (cpd34755) in ModelSEED biochemistry

formula C8H14NO18P4, charge -5, mass 535.082; SMILES O=C([O-])C[NH2+]CP(=O)([O-])O[C@H]1O[C@H](COP(=O)([O-])OP(=O)([O-])OP(=O)([O-])[O-])[C@@H](O)[C@H]1O; InChIKey NCHGZIFMJYCSRJ-XVFCMESISA-I

MetaCyc CPD-19238

Formed in:
- ATP + H+ + Glyphosate => Adenine + alpha-D-ribose-1-[N-(phosphonomethyl)glycine] 5-triphosphate (rxn44750)
Consumed in:
- H2O + alpha-D-ribose-1-[N-(phosphonomethyl)glycine] 5-triphosphate => PPi + H+ + alpha-D-ribose-1-[N-(phosphonomethyl)glycine] 5-phosphate (rxn42943)